IGKC (immunoglobulin kappa constant)
Signalling relations curated in SPIKE. Organism: Homo sapiens.

- Interacts with: IGHG4 [PMID 1522589]; IGHG1 [PMID 11183784]; CDK5RAP3 (Y2H) [PMID 17145710, 17353931]; CAV1 (Y2H) [PMID 17145710]